MNXR166084: arginine--tRNA ligase

Reaction: tRNA(Arg) (MNXM1091268) + ATP (MNXM3) + L-arginine (MNXM739527) = diphosphate (MNXM11) + AMP (MNXM728294) + L-Arginyl-tRNA(Arg) (MNXM741229)
Not balanced or not checked.
EC numbers: 6.1.1.19 (arginine--tRNA ligase)

The same reaction in each source database:
- Rhea 20301: tRNA(Arg) + L-arginine + ATP = L-arginyl-tRNA(Arg) + AMP + diphosphate
